# C5a-C8y:*-*:C2b+C6a+O5a-C8x+C8y+O1a; C6a-C8y:O6a+*-*+C8y:C5a+O6a-C8y+O1a; C8y-C8y:O5x+*-*+C8y:C8y+N4x-C8y+N5x; N4x-N5x:*-*:C8y+C8y-C8y+C8y
KEGG reaction class RC00892 (atom-type changes at the reaction centre, the different atoms and the matched atoms)

Substrate-product pairs
7,8-Dihydroxykynurenate / 5-(3'-Carboxy-3'-oxopropenyl)-4,6-dihydroxypicolinate

Reactions
7,8-Dihydroxykynurenate + Oxygen <=> 5-(3'-Carboxy-3'-oxopropenyl)-4,6-dihydroxypicolinate (R03253)
